# 3-Fluoro-D-alanine
KEGG compound C02638
Also called: (S)-3-Fluoroalanine

## Properties
Formula: C3H6FNO2
Exact mass: 107.0383
Mol weight: 107.0836

## Cross-references
PubChem: 5618
NIKKAJI: J89.017K
